Pathway figure: Steroid synthesis pathway
Paper: Mineralocorticoid hypertension and hypokalaemia induced by posaconazole. Charlotte Boughton, et al. Endocrinol Diabetes Metab Case Rep. 2018;2018:17-0157. PMC5813713, F2
Possible Homo sapiens genes, matched automatically to the figure's text: PLXNA3

Caption: Steroid synthesis pathway. Inhibition of 11β hydroxylase (highlighted) results in increase of DOC and 11-deoxycortisol (S), due to attenuation of cortisol feedback inhibition of the hypothalamo-pituitary-adrenal axis.
